Herrgård2008_MetabolicNetwork_Yeast (BioModels MODEL0072364382): Alanine and Aspartate Metabolism
Organism: Saccharomyces cerevisiae
11 reactions.

reaction | equation | compartment | EC | gene rule | PMID
162: L-alanine transaminase | 2-Oxoglutarate + L-Alanine <-> L-Glutamate + Pyruvate | cytoplasm | 2.6.1.2 | - | -
231: asparagine synthase (glutamine-hydrolysing) | L-Aspartate + ATP + L-Glutamine + H2O <-> AMP + L-Asparagine + L-Glutamate + H+ + Diphosphate | cytoplasm | 6.3.5.4 | - | 9881155
1383: asparagine synthase (glutamine-hydrolysing) | L-Aspartate + ATP + L-Glutamine + H2O <-> AMP + L-Asparagine + L-Glutamate + H+ + Diphosphate | cytoplasm | 6.3.5.4 | - | 9881155
243: aspartate transaminase | 2-Oxoglutarate + L-Aspartate <-> L-Glutamate + Oxaloacetate | cytoplasm | 2.6.1.1 | - | 1859361
163: L-alanine transaminase, mitochondrial | 2-Oxoglutarate + L-Alanine <-> L-Glutamate + Pyruvate | mitochondrion | 2.6.1.2 | - | -
244: aspartate transaminase | 2-Oxoglutarate + L-Aspartate <-> L-Glutamate + Oxaloacetate | mitochondrion | 2.6.1.1 | - | 1482685
241: aspartate kinase | L-Aspartate + ATP <-> 4-Phospho-L-aspartate + ADP | cytoplasm | 2.7.2.4 | - | 9315655
228: aspartate-semialdehyde dehydrogenase | 4-Phospho-L-aspartate + H+ + Nicotinamide adenine dinucleotide phosphate - reduced <-> L-Aspartate 4-semialdehyde + Nicotinamide adenine dinucleotide phosphate + Phosphate | cytoplasm | 1.2.1.11 | - | 2570346
245: aspartate transaminase, peroxisomal | 2-Oxoglutarate + L-Aspartate <-> L-Glutamate + Oxaloacetate | peroxisome | 2.6.1.1 | - | 9288922
728: homocysteine S-methyltransferase | S-Adenosyl-L-methionine + L-Homocysteine <-> S-Adenosyl-L-homocysteine + H+ + L-Methionine | cytoplasm | 2.1.1.10 | - | 11013242
1548: homocysteine S-methyltransferase | S-Adenosyl-L-methionine + L-Homocysteine <-> S-Adenosyl-L-homocysteine + H+ + L-Methionine | cytoplasm | 2.1.1.10 | - | 11013242